sterigmatocystin 8-O-methyltransferase
Rhea reaction RHEA:35767

Enzyme classification: EC 2.1.1.110, sterigmatocystin 8-O-methyltransferase
Equation: dihydrosterigmatocystin + S-adenosyl-L-methionine = 8-O-methyldihydrosterigmatocystin + S-adenosyl-L-homocysteine + H(+)
Left side:
- dihydrosterigmatocystin: CHEBI:72677; formula C18H14O6, charge 0; SMILES COc1cc2c(c3oc4cccc(O)c4c(=O)c13)[C@@H]1CCO[C@@H]1O2
- S-adenosyl-L-methionine [S-adenosyl-L-methionine zwitterion]: CHEBI:59789; formula C15H23N6O5S, charge 1; SMILES C[S+](CC[C@H]([NH3+])C(=O)[O-])C[C@H]1O[C@@H](n2cnc3c(N)ncnc32)[C@H](O)[C@@H]1O
Right side:
- 8-O-methyldihydrosterigmatocystin: CHEBI:72678; formula C19H16O6, charge 0; SMILES COc1cccc2oc3c4c(cc(OC)c3c(=O)c12)O[C@H]1OCC[C@@H]41
- S-adenosyl-L-homocysteine [S-adenosyl-L-homocysteine zwitterion]: CHEBI:57856; formula C14H20N6O5S, charge 0; SMILES Nc1ncnc2c1ncn2[C@@H]1O[C@H](CSCC[C@H]([NH3+])C(=O)[O-])[C@@H](O)[C@H]1O
- H(+) [hydron]: CHEBI:15378; formula H, charge 1; SMILES [H+]
Reaction SMILES (left to right): [H][C@]12OCC[C@@]1([H])C1=C(C=C(OC)C3=C1OC1=C(C3=O)C(O)=CC=C1)O2.C[S+](CC[C@H]([NH3+])C(=O)[O-])C[C@H]1O[C@@H](N2C=NC3=C2N=CN=C3N)[C@H](O)[C@@H]1O>>[H][C@]12OCC[C@@]1([H])C1=C(C=C(OC)C3=C1OC1=C(C3=O)C(OC)=CC=C1)O2.NC1=NC=NC2=C1N=CN2[C@@H]1O[C@H](CSCC[C@H]([NH3+])C(=O)[O-])[C@@H](O)[C@H]1O.[H+]
Status: approved, chemically balanced.
Cross-references: MetaCyc RXN-9501; KEGG R10307

Enzymes curated in Swiss-Prot (2 proteins, 2 organisms):
- Aspergillus parasiticus (strain ATCC 56775 / NRRL 5862 / SRRC 143 / SU-1): aflP, Sterigmatocystin 8-O-methyltransferase (Q12120; physiological direction left-to-right; experimental; PMID:8434913)
- Aspergillus flavus (strain ATCC 200026 / FGSC A1120 / IAM 13836 / NRRL 3357 / JCM 12722 / SRRC 167): omtA, Sterigmatocystin 8-O-methyltransferase (P55790)

Literature: PMID:8285664, PMID:3111363, PMID:12406770
